Pathway figure: Biochemical pathways modulated by Artemisia phytochemicals depicting their therapeutic mechanisms
Paper: Unveiling the multifaceted potential of Artemisia: Cutting-edge insights into nutritional benefits and emerging therapeutic applications. Samy Selim, et al. J Pharm Anal. 2026 May;16(5). PMC13199817, F5
Automatic matches of the figure's words to Homo sapiens gene names (unchecked): GABPA, NFE2L2, NFKB1, CASP1, CASP2, CASP4, CASP5, CASP6, CASP8, CASP9, CASP10, CASP12, CASP14, CASP3, CASP7, PIK3CA, PIK3CB, PIK3CD, PIK3CG, PIK3R3, PIK3R4, PIK3R5, PIK3R6, PIK3R1, PIK3R2, AKT1, AKT2, AKT3

Caption: Biochemical pathways modulated by Artemisia phytochemicals depicting their therapeutic mechanisms. The antioxidant defense mechanism is initiated through activation of nuclear factor erythroid 2–related factor 2 (Nrf2) and its downstream antioxidant response element (ARE) signaling, which enhances the transcription of key antioxidant enzymes and strengthens cellular redox balance. Anti-inflammatory activity is achieved by suppressing nuclear factor kappa-light-chain-enhancer of activated B cells (NF-κB)–mediated cytokine signaling, thereby reducing the production of pro-inflammatory mediators. Regulation of apoptosis involves stabilization of mitochondrial membrane potential and inhibition of caspase activation, preventing programmed cell death and protecting cellular integrity. Neuroprotection is facilitated through modulation of neurotrophic pathways, particularly the phosphatidylinositol-3-kinase/protein kinase B (PI3K/Akt) signaling cascade, which promotes neuronal survival, enhances synaptic resilience, and mitigates neurodegeneration. Together, these interconnected mechanisms highlight the broad therapeutic relevance of Artemisia phytochemicals in combating oxidative stress, inflammation, cellular dysfunction, and neurological decline
